HCK (HCK proto-oncogene, Src family tyrosine kinase)
Homo sapiens, PhosphoSitePlus kinase-substrate dataset

Notation: residue and position, then seven residues on each side, with modifiable residues in lower case

Substrates (14):
- ABL1 (ABL proto-oncogene 1, non-receptor tyrosine kinase): Y393 RLMtGDtytAHAGAk in PK_Tyr_Ser-Thr (in vitro); Y128 SLEKHSWyHGPVSRN in SH2 (in vitro); Y226 KRNKPtVyGVsPNyD (in vitro); Y115 QGWVPsNyItPVNSL (in vitro); Y215 GLITTLHyPAPKRNK (in vitro); Y70 PNLFVALyDFVAsGD in SH3_1 (in vitro); Y139 VSRNAAEyLLsSGIN in SH2 (in vitro); Y172 LRyEGRVyHyRINTA in SH2 (in vitro); Y185 TAsDGKLyVsSESRF in SH2 (in vitro)
- ADAM15 (ADAM metallopeptidase domain 15): Y715 LVMLGASyWYRARLH in TM (in vivo and in vitro)
- ALOX5 (arachidonate 5-lipoxygenase): Y95 LKTPHGDyIEFPCyR in PLAT (in vitro); Y54 ERGAVDSyDVTVDEE in PLAT (in vitro); Y43 HLLDKPFyNDFERGA in PLAT (in vitro)
- BCR (BCR activator of RhoGEF and GTPase): Y177 ADAEKPFyVNVEFHH (in vitro)
- ELMO1 (engulfment and cell motility 1): Y216 VLNSHDLyQKVAQEI in ELMO_ARM (in vivo and in vitro); Y18 AIEWPGAyPkLMEID (in vivo and in vitro); Y720 IPKEPsNyDFVyDCN (in vivo and in vitro); Y395 AKHHQDAyIRIVLEN in ELMO_CED12 (in vivo and in vitro); Y511 SkLQNLSytEILkIR (in vivo and in vitro)
- GRB2 (growth factor receptor bound protein 2): Y160 QVPQQPtyVQALFDF (in vitro)
- HCK (HCK proto-oncogene, Src family tyrosine kinase): Y411 RVIEDNEytAREGAk in PK_Tyr_Ser-Thr (in vivo and in vitro); Y522 YTATEsQyQQQP___ (in vitro)
- PLCG2 (phospholipase C gamma 2): Y1217 LNNQLFLyDtHQNLR (in vivo and in vitro)
- RAPGEF1 (Rap guanine nucleotide exchange factor 1): Y504 APIPSVPyAPFAAIL (in vivo and in vitro)
- STAT5A (signal transducer and activator of transcription 5A): Y694 LAkAVDGyVkPQIkQ (in vivo)
- STAT5B (signal transducer and activator of transcription 5B): Y699 tAkAVDGyVkPQIkQ (in vivo)
- TBK1 (TANK binding kinase 1): Y354 SSNQELIyEGRRLVL in TBK1_ULD (in vivo); Y394 LNTIGLIyEkISLPk in TBK1_ULD (in vivo)
- TP73 (tumor protein p73): Y28 SLEPDStyFDLPQSS (in vivo)
- WAS (WASP actin nucleation promoting factor): Y291 AEtsKLIyDFIEDQG in PBD (in vivo and in vitro, mouse kinase)
